Reaction class: C1c-C5a:C8y+*-*+S2a:C1b+O1a-C1b+O5a
KEGG reaction class RC02883 (atom-type changes at the reaction centre, the different atoms and the matched atoms)

[Substrate-product pairs]
* 3-Carboxy-1-hydroxypropyl-ThPP / [Dihydrolipoyllysine-residue succinyltransferase] S-succinyldihydrolipoyllysine
* [Dihydrolipoyllysine-residue succinyltransferase] S-glutaryldihydrolipoyllysine / 4-Carboxy-1-hydroxybutyryl-ThPP
* 3-Methyl-1-hydroxybutyl-ThPP / [Dihydrolipoyllysine-residue (2-methylpropanoyl)transferase] S-(3-methylbutanoyl)dihydrolipoyllysine
* 2-(alpha-Hydroxypropyl)thiamine diphosphate / Enzyme N6-(S-propyldihydrolipoyl)lysine

[Reactions]
* 3-Carboxy-1-hydroxypropyl-ThPP + Enzyme N6-(lipoyl)lysine <=> [Dihydrolipoyllysine-residue succinyltransferase] S-succinyldihydrolipoyllysine + Thiamin diphosphate (R03316)
* 3-Methyl-1-hydroxybutyl-ThPP + Enzyme N6-(lipoyl)lysine <=> [Dihydrolipoyllysine-residue (2-methylpropanoyl)transferase] S-(3-methylbutanoyl)dihydrolipoyllysine + Thiamin diphosphate (R07602)
* 2-(alpha-Hydroxypropyl)thiamine diphosphate + Enzyme N6-(lipoyl)lysine <=> Enzyme N6-(S-propyldihydrolipoyl)lysine + Thiamin diphosphate (R10997)
* 4-Carboxy-1-hydroxybutyryl-ThPP + Enzyme N6-(lipoyl)lysine <=> [Dihydrolipoyllysine-residue succinyltransferase] S-glutaryldihydrolipoyllysine + Thiamin diphosphate (R13167)

[Pathways]
* Citrate cycle (TCA cycle) (rn00020)
* Valine, leucine and isoleucine degradation (rn00280)
* Lysine degradation (rn00310)
* Propanoate metabolism (rn00640)
* Lipoic acid metabolism (rn00785)
* Metabolic pathways (rn01100)

[Orthologs]
* 2-oxoglutarate dehydrogenase E1 component [EC:1.2.4.2] (K00164)
* 2-oxoisovalerate dehydrogenase E1 component subunit alpha [EC:1.2.4.4] (K00166)
* 2-oxoisovalerate dehydrogenase E1 component subunit beta [EC:1.2.4.4] (K00167)
* multifunctional 2-oxoglutarate metabolism enzyme [EC:2.2.1.5 4.1.1.71 1.2.4.2 2.3.1.61] (K01616)
* 2-oxoisovalerate dehydrogenase E1 component [EC:1.2.4.4] (K11381)
* 2-oxoadipate dehydrogenase E1 component [EC:1.2.4.-] (K15791)
